A lipid-related gene of Macaca mulatta (LIPID MAPS Proteome Database).

KEGG pathways: Carbon metabolism; Glycolysis / Gluconeogenesis; Metabolic pathways; Propanoate metabolism; Pyruvate metabolism
GO function: catalytic activity (IEA)
Domains: AMP-binding enzyme C-terminal domain; AMP-binding, conserved site; AMP-dependent synthetase/ligase

Together, these records describe ACSS2, acyl-CoA synthetase short-chain family member 2 (Macaca mulatta).